Characterised fungal biosynthetic genes: beticolin 1 (FunBGCs)

Organism: Cercospora sp. JNU001

Genes, in cluster order
- BTG6 (WAU16866.1): isomerase BTG6

References: PMID 35862137